# Exosome

Organism: Homo sapiens
Source: CORUM
Cell line: HeLa cells
Purification: affinity chromatography technology; coimmunoprecipitation
Reference: PMID 20531389

Subunits (12):
- DIS3L (DIS3 like exosome 3'-5' exoribonuclease): DIS3-like exonuclease 1
- EXOSC1 (exosome component 1): Exosome complex component CSL4
- EXOSC10 (exosome component 10): Exosome complex component 10
- EXOSC2 (exosome component 2): Exosome complex component RRP4
- EXOSC3 (exosome component 3): Exosome complex component RRP40
- EXOSC4 (exosome component 4): Exosome complex component RRP41
- EXOSC5 (exosome component 5): Exosome complex component RRP46
- EXOSC6 (exosome component 6): Exosome complex component MTR3
- EXOSC7 (exosome component 7): Exosome complex component RRP42
- EXOSC8 (exosome component 8): Exosome complex component RRP43
- EXOSC9 (exosome component 9): Exosome complex component RRP45
- MPHOSPH6 (M-phase phosphoprotein 6): M-phase phosphoprotein 6

Functions: RNA exonuclease activity; cytoplasm; RNA catabolic process
